Signalling family: Signaling by Prostaglandin
Organism: Homo sapiens
Source: CellPhoneDB v5

Ligand -> receptor pairs (+ joins subunits):
1. PGD2 (made or released through PTGDS) -> PTGDR (ligand-receptor)
2. PGD2 (made or released through PTGDS) -> PTGDR2 (ligand-receptor)
3. ProstaglandinD2 (made or released through AKR1C3) -> PTGFR (ligand-receptor)
4. ProstaglandinD2 (made or released through AKR1C3) -> PTGDR (ligand-receptor)
5. ProstaglandinD2 (made or released through AKR1C3) -> PTGDR2 (ligand-receptor)
6. ProstaglandinE2 (made or released through PTGES) -> PTGER1 (ligand-receptor)
7. ProstaglandinE2 (made or released through PTGES) -> PTGER4 (ligand-receptor)
8. ProstaglandinE2 (made or released through PTGES) -> PTGER3 (ligand-receptor)
9. ProstaglandinE2 (made or released through PTGES) -> PTGER2 (ligand-receptor)
10. ProstaglandinE2 (made or released through PTGES2) -> PTGER1 (ligand-receptor)
11. ProstaglandinE2 (made or released through PTGES2) -> PTGER4 (ligand-receptor)
12. ProstaglandinE2 (made or released through PTGES2) -> PTGER3 (ligand-receptor)
13. ProstaglandinE2 (made or released through PTGES2) -> PTGER2 (ligand-receptor)
14. ProstaglandinE2 (made or released through PTGES3) -> PTGER1 (ligand-receptor)
15. ProstaglandinE2 (made or released through PTGES3) -> PTGER4 (ligand-receptor)
16. ProstaglandinE2 (made or released through PTGES3) -> PTGER3 (ligand-receptor)
17. ProstaglandinE2 (made or released through PTGES3) -> PTGER2 (ligand-receptor)
18. ProstaglandinF2a (made or released through AKR1B1) -> PTGFR (ligand-receptor)
19. ProstaglandinF2a (made or released through CBR1) -> PTGFR (ligand-receptor)

Ligand-side genes: AKR1B1 (Aldo-keto reductase family 1 member B1); AKR1C3 (Aldo-keto reductase family 1 member C3); CBR1 (Carbonyl reductase [NADPH] 1); PTGDS (Prostaglandin-H2 D-isomerase); PTGES (Prostaglandin E synthase); PTGES2 (Prostaglandin E synthase 2); PTGES3 (Prostaglandin E synthase 3)
Receptor genes: PTGDR (Prostaglandin D2 receptor); PTGDR2 (Prostaglandin D2 receptor 2); PTGER1 (Prostaglandin E2 receptor EP1 subtype); PTGER2 (Prostaglandin E2 receptor EP2 subtype); PTGER3 (Prostaglandin E2 receptor EP3 subtype); PTGER4 (Prostaglandin E2 receptor EP4 subtype); PTGFR (Prostaglandin F2-alpha receptor)